# Serine/threonine-protein kinase PAK 1 (gene PAK1, UniProt Q13153, HMDBP08499, locus 11q13-q14); also called Alpha-PAK, PAK-1, p21-activated kinase 1, p65-PAK

Organism: Homo sapiens
EC: 2.7.11.1
Location: Cytoplasm; Cell junction; focal adhesion
General function: Involved in protein kinase activity
Specific function: The activated kinase acts on a variety of targets. Likely to be the GTPase effector that links the Rho-related GTPases to the JNK MAP kinase pathway. Activated by CDC42 and RAC1. Involved in dissolution of stress fibers and reorganization of focal complexes. Involved in regulation of microtubule biogenesis through phosphorylation of TBCB. Activity is inhibited in cells undergoing apoptosis, potentially due to binding of CDC2L1 and CDC2L2
Domains: Pkinase (PF00069), PBD (PF00786)

## Associated metabolites
Guanosine triphosphate; Magnesium; Adenosine triphosphate; ADP

## Pathways
Intracellular Signalling Through Adenosine Receptor A2a and Adenosine (SMP00320); Intracellular Signalling Through Adenosine Receptor A2b and Adenosine (SMP00321)

## Gene Ontology
Function: adenyl ribonucleotide binding; protein serine/threonine kinase activity; protein kinase activity; atp binding; binding; adenyl nucleotide binding; purine nucleoside binding; nucleoside binding; kinase activity; transferase activity, transferring phosphorus-containing groups; transferase activity; catalytic activity
Process: cellular metabolic process; metabolic process; phosphorus metabolic process; phosphate metabolic process; phosphorylation; protein amino acid phosphorylation

## References
PMID 15489334, PMID 19608861, PMID 18669648, PMID 19690332, PMID 19413330, PMID 16964243, PMID 19534553, PMID 18716323, PMID 12624090, PMID 15169762, PMID 8805275, PMID 9395435, PMID 9032240, PMID 9774440, PMID 9528787, PMID 10551809, PMID 11804587, PMID 15831477, PMID 16278681, PMID 10975528, PMID 16101281, PMID 15893667